Reaction: S-Adenosyl-L-methionine + Histone-L-lysine <-> S-Adenosyl-L-homocysteine + Histone N6-methyl-L-lysine (SABIO-RK)
KEGG Reaction: R03938
MetaNetX Reaction: MNXR148464

Drosophila melanogaster: histone-lysine N-methyltransferase (EC 2.1.1.43), Su(var)3-9 (P45975). Source: The N-terminus of Drosophila SU(VAR)3-9 mediates dimerization and regulates its methyltransferase activity (PMID 15035645).
  S-Adenosyl-L-methionine + Histone-L-lysine => S-Adenosyl-L-homocysteine + Histone N6-methyl-L-lysine; recombinant; pH 7.3, 30 °C; Vmax 1.587e-06 mol s^-1 g^-1, concentration(S-Adenosyl-L-methionine) 5e-06 to 6e-05 M, concentration(Histone-L-lysine) 1e-06 to 1.6e-05 M, Km(S-Adenosyl-L-methionine) 2.59e-05 M, kcat 0.11 s^-1
  Histone-L-lysine + S-Adenosyl-L-methionine => Histone N6-methyl-L-lysine + S-Adenosyl-L-homocysteine
Homo sapiens: histone-lysine N-methyltransferase (EC 2.1.1.43), SETD7 (Q8WTS6). Source: Structure and catalytic mechanism of a SET domain protein methyltransferase (PMID 12372303).
  Histone-L-lysine + S-Adenosyl-L-methionine => Histone N6-methyl-L-lysine + S-Adenosyl-L-homocysteine; tissue HeLa cell; rate law Michaelis-Menten; recombinant; pH 8, 37 °C; concentration(unknown compound) 1.2e-07 to 1.2e-06 M, Vmax 9e-08 ± 8.333e-09 mol s^-1 g^-1, Km(Histone-L-lysine) 5.4e-06 ± 2.1e-06 M, kcat 0.004 ± 0.0004 s^-1, concentration(S-Adenosyl-L-methionine) 2.8e-05 M
  S-Adenosyl-L-methionine + Histone-L-lysine => S-Adenosyl-L-homocysteine + Histone N6-methyl-L-lysine; tissue HeLa cell
  S-Adenosyl-L-methionine + Histone-L-lysine => Histone N6-methyl-L-lysine + S-Adenosyl-L-homocysteine; tissue HeLa cell
  Histone-L-lysine + S-Adenosyl-L-methionine => Histone N6-methyl-L-lysine + S-Adenosyl-L-homocysteine; tissue HeLa cell; rate law Michaelis-Menten; recombinant; pH 8, 37 °C; concentration(unknown compound) 1.2e-07 to 1.2e-06 M, concentration(S-Adenosyl-L-methionine) 0 to 3e-05 M, Km(S-Adenosyl-L-methionine) 6e-06 ± 1.4e-06 M, Vmax 9.833e-08 ± 8.333e-09 mol s^-1 g^-1, kcat 0.004 ± 0.0004 s^-1
Homo sapiens: histone-lysine N-methyltransferase (EC 2.1.1.43), KMT5A (Q9NQR1). Source: Structural and functional analysis of SET8, a histone H4 Lys-20 methyltransferase (PMID 15933070).
  Histone-L-lysine + S-Adenosyl-L-methionine => Histone N6-methyl-L-lysine + S-Adenosyl-L-homocysteine
  S-Adenosyl-L-methionine + Histone-L-lysine => Histone N6-methyl-L-lysine + S-Adenosyl-L-homocysteine
  Histone-L-lysine + S-Adenosyl-L-methionine => S-Adenosyl-L-homocysteine + Histone N6-methyl-L-lysine
  S-Adenosyl-L-methionine + Histone-L-lysine => S-Adenosyl-L-homocysteine + Histone N6-methyl-L-lysine
  values for mutant residues 191-352, pH 7.5: Km(Histone-L-lysine) 0.0004 M, Km(Histone-L-lysine) 0.00198 M, Km(Histone-L-lysine) 0.00189 M, Km(Histone-L-lysine) 0.00042 M, Km(Histone-L-lysine) 0.00031 M, Km(Histone-L-lysine) 0.00199 M, Km(Histone-L-lysine) 0.00053 M, Km(Histone-L-lysine) 0.00036 M, Km(Histone-L-lysine) 0.00039 M, Km(Histone-L-lysine) 0.00016 M, Km(Histone-L-lysine) 0.00011 M, Km(Histone-L-lysine) 0.00021 M, Km(Histone-L-lysine) 2.2e-05 M, Km(Histone-L-lysine) 0.00029 M, kcat(Histone-L-lysine) 0.007167 s^-1, kcat(Histone-L-lysine) 0.002 s^-1, kcat(Histone-L-lysine) 0.002333 s^-1, kcat(Histone-L-lysine) 0.005833 s^-1, kcat(Histone-L-lysine) 0.005667 s^-1, kcat(Histone-L-lysine) 0.004 s^-1, kcat(Histone-L-lysine) 0.004667 s^-1, kcat(Histone-L-lysine) 0.0065 s^-1, kcat(Histone-L-lysine) 0.001833 s^-1, kcat(Histone-L-lysine) 0.006 s^-1, kcat(Histone-L-lysine) 0.006667 s^-1, kcat(Histone-L-lysine) 0.004333 s^-1, kcat/Km(Histone-L-lysine) 1.833e+07 M^-1 s^-1, kcat/Km(Histone-L-lysine) 1e+06 M^-1 s^-1, kcat/Km(Histone-L-lysine) 1.167e+06 M^-1 s^-1, kcat/Km(Histone-L-lysine) 1.4e+07 M^-1 s^-1, kcat/Km(Histone-L-lysine) 1.5e+06 M^-1 s^-1, kcat/Km(Histone-L-lysine) 2e+06 M^-1 s^-1, kcat/Km(Histone-L-lysine) 8.833e+06 M^-1 s^-1, kcat/Km(Histone-L-lysine) 4.833e+06 M^-1 s^-1, kcat/Km(Histone-L-lysine) 3.5e+07 M^-1 s^-1, kcat/Km(Histone-L-lysine) 3.333e+05 M^-1 s^-1, kcat/Km(Histone-L-lysine) 5.333e+07 M^-1 s^-1, kcat/Km(Histone-L-lysine) 2.833e+07 M^-1 s^-1, kcat/Km(Histone-L-lysine) 3.667e+08 M^-1 s^-1, kcat/Km(Histone-L-lysine) 1.517e+07 M^-1 s^-1
  values for mutant residues 191-352 E259Q, pH 7.5: Km(Histone-L-lysine) 0.00087 M, kcat(Histone-L-lysine) 0.002 s^-1, kcat/Km(Histone-L-lysine) 2.333e+06 M^-1 s^-1
  values for mutant residues 191-352 H347A, pH 7.5: Km(Histone-L-lysine) 0.00102 M, kcat(Histone-L-lysine) 0.003333 s^-1, kcat/Km(Histone-L-lysine) 3.333e+06 M^-1 s^-1
  values for mutant residues 191-352 H347F, pH 7.5: Km(Histone-L-lysine) 7.4e-06 M, kcat(Histone-L-lysine) 0.0035 s^-1, kcat/Km(Histone-L-lysine) 4.667e+08 M^-1 s^-1
  values for mutant residues 191-352 H347E, pH 7.5: Km(Histone-L-lysine) 0.00047 M, kcat(Histone-L-lysine) 0.001333 s^-1, kcat/Km(Histone-L-lysine) 2.833e+06 M^-1 s^-1
  values for mutant residues 191-352 Y334F, pH 7.5: Km(Histone-L-lysine) 0.00052 M, kcat(Histone-L-lysine) 0.0075 s^-1, kcat/Km(Histone-L-lysine) 1.5e+07 M^-1 s^-1
  values for mutant residues 191-352 E259A, pH 7.5: kcat/Km(Histone-L-lysine) 1e+06 M^-1 s^-1
  values for mutant residues 191-352 C270A, pH 7.5: kcat/Km(Histone-L-lysine) 1.5e+06 M^-1 s^-1
  values for mutant residues 191-352 Y334A, pH 7.5: kcat/Km(Histone-L-lysine) 8.333e+04 M^-1 s^-1